Equation: aldehydo-D-apiose = apulose
Left side:
- aldehydo-D-apiose [D-apiose]: CHEBI:16689; formula C5H10O5, charge 0; SMILES O=C[C@H](O)C(O)(CO)CO
Right side:
- apulose: CHEBI:141348; formula C5H10O5, charge 0; SMILES O=C(CO)C(O)(CO)CO
Reaction SMILES (left to right): O=C[C@H](O)C(O)(CO)CO>>O=C(CO)C(O)(CO)CO
Status: approved, chemically balanced.

Enzymes curated in Swiss-Prot (1 proteins, 1 organisms):
- Pectobacterium atrosepticum (strain SCRI 1043 / ATCC BAA-672) (Erwinia carotovora subsp. atroseptica): apsI (Q6D5T7; experimental; PMID:29867142)

Literature: PMID:29867142

Enzyme classification: EC 5.3.1.36, D-apiose isomerase
Cross-references: MetaCyc RXN-20929
Rhea entry RHEA:56996.
